betacellulin
KEGG ortholog K09783
Symbol: BTC

[Pathways]
ErbB signaling pathway (map04012)

[Functional classification]
KEGG Orthology (KO) > Brite Hierarchies > Protein families: signaling and cellular processes > Glycosaminoglycan binding proteins
Glycosaminoglycan binding proteins > Heparan sulfate / Heparin > Growth factors/receptors

[Genes in model organisms]
Homo sapiens (human): BTC
Mus musculus (house mouse): Btc
Rattus norvegicus (rat): Btc
Danio rerio (zebrafish): btc

[Cross-references]
GO: 0005154
